Candidate Homo sapiens genes, from OCR of the figure and alias matching: ELK1, SRF, JUND, HP, TNF, TRADD, FAS, MYD88, CD14, DAXX, TAB2, ECSIT, MAX, CDC25B, NLK

Caption: Schematic diagram of MAPK signaling pathway and its related mechanisms. Factors such as IL-1 and TNF are used as promoters that mediate signal expression, and JNK, p38 and ERK are three isoforms of the MAPK pathway. Ultimately, it mediates apoptosis of NPCs. This pathway exists in crosstalk with the NF-κB pathway and shares a common promoter
Paper: A review of Duhuo Jisheng decoction mechanisms in intervertebral disc degeneration in vitro and animal studies. Daqian Zhou, et al. J Orthop Surg Res. 2023;18:436. PMC10273736, F3
Pathway figure: Review of Duhuo Jisheng decoction mechanisms in intervertebral disc degeneration in vitro and animal studies
